Text mining of the figure suggests these Drosophila melanogaster genes: sqh, tsr, trio, dia
Text mining of the figure suggests these Homo sapiens genes: ARHGAP29, NUAK2, TRIO
Text mining of the figure suggests these Mus musculus genes: Strm, Arhgap29, Nuak2, Trio

Caption: Regulation between actin cytoskeleton and Yap/Yorkie at the apical cell cortex in Drosophila and in mammalian cells. (A) In Drosophila cells, cytoplasmic Yki can interact with Tsr at the apical cortex and thus prevent cortical F-actin from Tsr-mediated severing (left branch of the signalling pathway). In this case, Yki’s concentration in the nucleus decreases and the expression of cell proliferation genes is inhibited, thus preventing epithelial growth. Conversely, upstream regulatory mechanical or molecular stimuli, acting through the apical ECM, allow Yki through Strn-Mlck kinase, or independently, to activate Sqh (myosin light chain), which triggers the translocation of Yki to the nucleus (right branch of the signalling pathway). Thereby, cell-proliferation genes become upregulated and the epithelium grows. (B) In mammalian cells, Cofilin in response to low mechanical stresses limits YAP activity in the nucleus. Alternatively, the interaction of YAP with Trio/Dia at the apical cortex triggers the nuclear translocation of YAP and gene expression. Conversely, the expression of YAP target genes such as ARHGEF17, Bcam, S1pr2, and Nuak2 signals to pMLC, whereas the expression of ARHGAP29 signals to Cofilin, which leads to F-actin severing and growth.
Paper: The Molecular Network of YAP/Yorkie at the Cell Cortex and their Role in Ocular Morphogenesis. Kassiani Skouloudaki, et al. Int J Mol Sci. 2020 Nov;21(22):8804. PMC7699867, F2
Pathway figure: Regulation between actin cytoskeleton and Yap/Yorkie at the apical cell cortex in Drosophila and in mammalian cells
